Drug-active components-common targets-pathways network diagram
Mechanism of β‑sitosterol in treating keloids: Network pharmacology, molecular docking and experimental verification. Pingping Huo, et al. Mol Med Rep. 2025 Apr;31(4). PMC11868730, F3

A drug-active components-common targets-pathways network diagram. The relationship between active ingredients, common targets and pathways was calculated and edges between eight active ingredients, eight pathways and 98 targets were obtained

Candidate Homo sapiens genes, from OCR of the figure and alias matching: GSTP1, HAS2, HMOX1, ICAM2, GSTM2, IKBKB, GJA1, INSR, F3, FGFR4, GABRA1, GABRA3, F7, MAP3K7, F2R, DIO1, HTR2A, DPP4, MMP1, VEGFC, CHRM1, CYP3A4, JUN, GABRA2, PTGS2, CYP2B6, MAP4, PTPN22, CHRM3, CHRNA2, MMP10, MMP2, CYP1B1, NOS2, CHRM4, MYC, CYP1A2, ADRB2, F10, NOS3, CHRM2, CYP1A1, HSP90AB1, OPRM1, DRD1, PPP3CA, CASP9, CTNNB1, PDE3A, PSMD11, NCOA7, RELA, PON2, CASP8, CDK1, SCN5A, CASP3, CAV1, MUC4, PPARG, SELE, PRKACA, CASP7, PRSS1, SLC2A2, PAQR6, KCNC2, BCL2, CALML5, SLC6A2, SLC6A3, PTEN, PIK3CG, BAX, ALOX5, PTGS1, SLC6A4, AR, SLPI, ALB, TGFB1, ADRA1B, STAT4, ACHE, TOP2A, ADRA1A, AKT1, TNF, AKR1C3, NCAM1, AHSA1, AHR, XDH
